Reactions with no subsystem in an unnamed organism (part 4 of 5)
Subsystem of iMsOB3b (BioModels BIOMD0000001081), a genome-scale metabolic model of an unnamed organism. It holds 823 reactions and 583 genes.

reaction | equation | compartment | EC | gene rule | PMID
D arabinose 5 phosphate isomerase | D arabinose 5 phosphate ⇌ D ribulose 5 phosphate | cytoplasm | 5.3.1.13 | META1_3866 | -
phosphoribosylpyrophosphate synthetase | ATP + D ribose 5 phosphate → AMP + H + 5 phosphoribosyl 1 pyrophosphate | cytoplasm | 2.7.6.1 | CQW49_RS06935 | -
carbonic anhydrase | CO2 + H2O ⇌ H + HCO3 | cytoplasm | 4.2.1.1 | CQW49_10875 or CQW49_RS20790 or CQW49_12845 or CQW49_20215 | -
propionyl CoA carboxylase 1 | ATP + HCO3 + propionyl_CoA → ADP + H + S methylmalonyl CoA + phosphate | cytoplasm | 6.4.1.3 | CQW49_RS20880 and CQW49_RS16120 | -
methylmalonyl CoA epimerase | S methylmalonyl CoA ⇌ R methylmalonyl CoA | cytoplasm | 5.1.99.1 | CQW49_RS05275 | -
methylmalonyl CoA mutase | R methylmalonyl CoA ⇌ succinyl_CoA | cytoplasm | - | CQW49_RS12585 or CQW49_RS17505 | -
7 keto 8 aminopelargonic acid synthetase | L_alanine + H + 6 carboxyhexanoyl CoA → 7 keto 8 aminopelargonate + CO2 + CoA | cytoplasm | 2.3.1.47 | CQW49_RS01860 | -
fatty acyl CoA synthetase  n 14 1 | ATP + CoA + 7_tetradecenoate ⇌ AMP + diphosphate + cis tetradec 7 enoyl CoA | cytoplasm | 6.2.1.3 | CQW49_RS01840 | -
acyl CoA dehydrogenase  n 14 1 | FAD + cis tetradec 7 enoyl CoA ⇌ FADH2 + trans 3 cis 7 tetradecenoyl CoA | cytoplasm | - | CQW49_RS15525 or CQW49_RS03075 or CQW49_RS11885 | -
enoyl CoA hydratase  n 14 1 | H2O + trans 3 cis 7 tetradecenoyl CoA ⇌ 3S 3 hydroxy cis tetradec 7 enoyl CoA | cytoplasm | - | CQW49_RS15530 and CQW49_RS15535 | -
3 hydroxyacyl CoA epimerase  n 14 1 | 3S 3 hydroxy cis tetradec 7 enoyl CoA ⇌ 3R 3 hydroxy cis tetradec 7 enoyl CoA | cytoplasm | - | CQW49_RS15530 and CQW49_RS15535 | -
3 hydroxyacyl CoA dehydrogenase  n 14 1 | 3S 3 hydroxy cis tetradec 7 enoyl CoA + NAD ⇌ 3 oxo cis tetradec 7 enoyl CoA + H + NADH | cytoplasm | - | CQW49_RS15530 and CQW49_RS15535 | -
acyl CoA dehydrogenase  n 16 1 | FAD + hexadec 9 enoyl CoA ⇌ FADH2 + trans 3 cis 9 hexadecenoyl CoA | cytoplasm | - | CQW49_RS15525 or CQW49_RS03075 or CQW49_RS11885 | -
enoyl CoA hydratase  n 16 1 | H2O + trans 3 cis 9 hexadecenoyl CoA ⇌ 3S 3 hydroxy cis hexadec 9 enoyl CoA | cytoplasm | - | CQW49_RS15530 and CQW49_RS15535 | -
3 hydroxyacyl CoA epimerase  n 16 1 | 3S 3 hydroxy cis hexadec 9 enoyl CoA ⇌ 3R 3 hydroxy cis hexadec 9 enoyl CoA | cytoplasm | - | CQW49_RS15530 and CQW49_RS15535 | -
3 hydroxyacyl CoA dehydrogenase  n 16 1 | 3S 3 hydroxy cis hexadec 9 enoyl CoA + NAD ⇌ 3 oxo cis hexadec 9 enoyl CoA + H + NADH | cytoplasm | - | CQW49_RS15530 and CQW49_RS15535 | -
fatty acyl CoA synthetase  n 12 1 | ATP + CoA + 5_dodecenoate ⇌ AMP + cis dodec 5 enoyl CoA + diphosphate | cytoplasm | - | CQW49_RS01840 | -
acyl CoA dehydrogenase  n 12 1 | cis dodec 5 enoyl CoA + FAD ⇌ FADH2 + trans 3 cis 5 dodecenoyl CoA | cytoplasm | - | CQW49_RS15525 or CQW49_RS03075 or CQW49_RS11885 | -
enoyl CoA hydratase  n 12 1 | H2O + trans 3 cis 5 dodecenoyl CoA ⇌ 3S 3 hydroxy cis dodec 5 enoyl CoA | cytoplasm | - | CQW49_RS15530 and CQW49_RS15535 | -
3 hydroxyacyl CoA epimerase  n 12 1 | 3S 3 hydroxy cis dodec 5 enoyl CoA ⇌ 3R 3 hydroxy cis dodec 5 enoyl CoA | cytoplasm | - | CQW49_RS15530 and CQW49_RS15535 | -
3 hydroxyacyl CoA dehydrogenase  n 12 1 | 3S 3 hydroxy cis dodec 5 enoyl CoA + NAD ⇌ 3 oxo cis dodec 5 enoyl CoA + H + NADH | cytoplasm | - | CQW49_RS15530 and CQW49_RS15535 | -
malyl CoA synthetase | ATP + CoA + S malate → ADP + S malyl CoA + phosphate | cytoplasm | - | CQW49_RS12260 and CQW49_RS12255 | -
malyl CoA thioesterase | H2O + S malyl CoA → CoA + H + S malate | cytoplasm | - | CQW49_RS12875 | -
malyl CoA lyase | S malyl CoA ⇌ accoaa + glyoxylate | cytoplasm | - | CQW49_RS12270 | -
cysteine tRNA synthetase | ATP + L_cysteine + tRNA Cys → AMP + L cysteinyl tRNA Cys + diphosphate | cytoplasm | 6.1.1.15, 6.1.1.16 | CQW49_RS16455 | -
thiamin biosynthesis 2 | L_cysteine + thiI ⇌ L_alanine + thiI_persulfide | cytoplasm | - | CQW49_RS01420 | -
alanyl tRNA synthetase | L_alanine + ATP + tRNA Ala → L alanyl tRNA Ala + AMP + diphosphate | cytoplasm | 6.1.1.7 | CQW49_RS11135 | -
alanine racemase | L_alanine ⇌ D_alanine | cytoplasm | 5.1.1.1 | CQW49_RS10820 or CQW49_RS10555 | -
glycine oxidase 2 | D_alanine + H2O + O2 → H2O2 + NH3 + pyruvate | cytoplasm | 1.4.3.19, 1.4.3.3 | CQW49_RS14305 | -
D alanine D alanine ligase B | 2 D_alanine + ATP → ADP + D alanyl D alanine + H + phosphate | cytoplasm | 6.3.2.4 | CQW49_RS11285 | -
thiamin biosynthesis 3 | thiI_persulfide + adenylated_thiS → AMP + thiS thiI acyl disulfide | cytoplasm | - | - | -
thiamin biosynthesis 4 | thiF + thiS thiI acyl disulfide → thiI + thiS thiF acyl disulfide | cytoplasm | - | - | -
thiazole synthase 1 | iminoglycine + thiS thiF acyl disulfide + L_tyrosine → 4 methyl 5 b hydroxyethyl thiazole phosphate + thiF + thiS | cytoplasm | - | CQW49_RS14295 | -
thiamin biosynthesis 1 | ATP + H + thiS → diphosphate + adenylated_thiS | cytoplasm | - | CQW49_RS14300 | -
precorrin 6A reductase | H + NADPH + precorrin_6A ⇌ NADP + precorrin_6B | cytoplasm | 1.3.1.54 | CQW49_RS09625 | -
acylphosphatase  n 16 1 | H2O + hexadec 9 enoyl phosphate → H + 9_hexadecenoate + phosphate | cytoplasm | - | CQW49_RS04630 | -
fatty acyl CoA synthetase  n 16 1 | ATP + CoA + 9_hexadecenoate → AMP + hexadec 9 enoyl CoA + diphosphate | cytoplasm | - | CQW49_RS01840 | -
3 oxoacyl  acyl carrier protein  synthase  n 18 1 | H + hexadec 9 enoyl acyl carrier protein + malonyl acyl carrier protein → 3 oxo cis octadec 11 enoyl acyl carrier protein + acyl carrier protein + CO2 | cytoplasm | 2.3.1.179 | CQW49_RS17745 or CQW49_RS09335 | -
3 oxoacyl  acyl carrier protein  reductase  n 18 1 | 3 oxo cis octadec 11 enoyl acyl carrier protein + H + NADPH ⇌ 3R 3 hydroxy cis octadec 11 enoyl acyl carrier protein + NADP | cytoplasm | 1.1.1.100 | CQW49_RS16175 or CQW49_RS17735 | -
3 hydroxyacyl  acyl carrier protein  dehydratase  n 18 1 | 3R 3 hydroxy cis octadec 11 enoyl acyl carrier protein ⇌ H2O + trans 3 cis 11 octadecenoyl acyl carrier protein | cytoplasm | 4.2.1.61 | CQW49_RS00475 | -
enoyl  acyl carrier protein  reductase  n 18 1 | H + NADPH + trans 3 cis 11 octadecenoyl acyl carrier protein → NADP + octadec 9 enoyl acyl carrier protein | cytoplasm | 1.3.1.10 | CQW49_RS09340 or CQW49_RS16880 | -
2 acylglycerophosphoethanolamine acyltransferase  n 18 1 | 2 octadec 9 enoyl sn glycero 3 phosphoethanolamine + octadec 9 enoyl acyl carrier protein → acyl carrier protein + phosphatidylethanolamine dioctadec 9 enoyl | cytoplasm | - | CQW49_RS12450 | -
enoyl  acyl carrier protein  reductase  n 10 0 | H + NADPH + trans dec 2 enoyl acyl carrier protein → decanoyl acyl carrier protein + NADP | cytoplasm | 2.3.1.86 | CQW49_RS09340 or CQW49_RS16880 | -
3 oxoacyl  acyl carrier protein  synthase  n 12 0 | decanoyl acyl carrier protein + H + malonyl acyl carrier protein → 3 oxododecanoyl acyl carrier protein + acyl carrier protein + CO2 | cytoplasm | 2.3.1.86 | CQW49_RS03740 or CQW49_RS17745 or CQW49_RS09335 | -
3 oxoacyl  acyl carrier protein  reductase  n 12 0 | 3 oxododecanoyl acyl carrier protein + H + NADPH ⇌ 3R 3 hydroxydodecanoyl acyl carrier protein + NADP | cytoplasm | 1.1.1.100, 2.3.1.-, 2.3.1.85 | CQW49_RS16175 or CQW49_RS17735 | -
3 hydroxyacyl  acyl carrier protein  dehydratase  n 12 0 | 3R 3 hydroxydodecanoyl acyl carrier protein ⇌ H2O + trans dodec 2 enoyl acyl carrier protein | cytoplasm | 2.3.1.-, 2.3.1.85, 2.3.1.86 | CQW49_RS00475 | -
enoyl  acyl carrier protein  reductase  n 12 0 | H + NADPH + trans dodec 2 enoyl acyl carrier protein → dodecanoyl acyl carrier protein + NADP | cytoplasm | 2.3.1.86 | CQW49_RS09340 or CQW49_RS16880 | -
3 oxoacyl  acyl carrier protein  synthase  n 14 0 | dodecanoyl acyl carrier protein + H + malonyl acyl carrier protein → 3 oxotetradecanoyl acyl carrier protein + acyl carrier protein + CO2 | cytoplasm | 2.3.1.86 | CQW49_RS03740 or CQW49_RS17745 or CQW49_RS09335 | -
3 oxoacyl  acyl carrier protein  reductase  n 14 0 | 3 oxotetradecanoyl acyl carrier protein + H + NADPH ⇌ 3R 3 hydroxytetradecanoyl acyl carrier protein + NADP | cytoplasm | 1.1.1.100, 2.3.1.-, 2.3.1.85 | CQW49_RS16175 or CQW49_RS17735 | -
3 hydroxyacyl  acyl carrier protein  dehydratase  n 14 0 | 3R 3 hydroxytetradecanoyl acyl carrier protein ⇌ H2O + trans tetradec 2 enoyl acyl carrier protein | cytoplasm | 2.3.1.-, 2.3.1.85, 2.3.1.86 | CQW49_RS00475 | -
enoyl  acyl carrier protein  reductase  n 14 0 | H + NADPH + trans tetradec 2 enoyl acyl carrier protein → tetradecanoyl acyl carrier protein + NADP | cytoplasm | 2.3.1.86 | CQW49_RS09340 or CQW49_RS16880 | -
3 oxoacyl  acyl carrier protein  synthase  n 16 0 | H + malonyl acyl carrier protein + tetradecanoyl acyl carrier protein → 3 oxohexadecanoyl acyl carrier protein + acyl carrier protein + CO2 | cytoplasm | 2.3.1.86 | CQW49_RS03740 or CQW49_RS17745 or CQW49_RS09335 | -
3 oxoacyl  acyl carrier protein  reductase  n 16 0 | 3 oxohexadecanoyl acyl carrier protein + H + NADPH ⇌ 3R 3 hydroxyhexadecanoyl acyl carrier protein + NADP | cytoplasm | 1.1.1.100, 2.3.1.-, 2.3.1.85 | CQW49_RS16175 or CQW49_RS17735 | -
3 hydroxyacyl  acyl carrier protein  dehydratase  n 16 0 | 3R 3 hydroxyhexadecanoyl acyl carrier protein ⇌ H2O + trans hexadec 2 enoyl acyl carrier protein | cytoplasm | 2.3.1.-, 2.3.1.85, 2.3.1.86 | CQW49_RS00475 | -
enoyl  acyl carrier protein  reductase  n 16 0 | H + NADPH + trans hexadec 2 enoyl acyl carrier protein → NADP + hexadecanoyl acyl carrier protein | cytoplasm | 1.3.1.10 | CQW49_RS09340 or CQW49_RS16880 | -
2 acylglycerophosphoethanolamine acyltransferase  n 16 0 | 2 hexadecanoyl sn glycero 3 phosphoethanolamine + hexadecanoyl acyl carrier protein → acyl carrier protein + phosphatidylethanolamine dihexadecanoyl | cytoplasm | - | CQW49_RS12450 | -
3 oxoacyl  acyl carrier protein  synthase  n 18 0 | H + malonyl acyl carrier protein + hexadecanoyl acyl carrier protein → 3 oxooctadecanoyl acyl carrier protein + acyl carrier protein + CO2 | cytoplasm | 2.3.1.41 | CQW49_RS17745 or CQW49_RS09335 | -
3 oxoacyl  acyl carrier protein  reductase  n 18 0 | 3 oxooctadecanoyl acyl carrier protein + H + NADPH ⇌ 3R 3 hydroxyoctadecanoyl acyl carrier protein + NADP | cytoplasm | 1.1.1.100 | CQW49_RS16175 or CQW49_RS17735 | -
3 hydroxyacyl  acyl carrier protein  dehydratase  n 18 0 | 3R 3 hydroxyoctadecanoyl acyl carrier protein ⇌ H2O + trans octadec 2 enoyl acyl carrier protein | cytoplasm | 2.3.1.-, 4.2.1.-, 4.2.1.61 | CQW49_RS00475 | -
enoyl  acyl carrier protein  reductase  n 18 0 | H + NADPH + trans octadec 2 enoyl acyl carrier protein → NADP + octadecanoyl acyl carrier protein | cytoplasm | 1.3.1.10 | CQW49_RS09340 or CQW49_RS16880 | -
acyl phosphate synthase  n 18 0 | octadecanoyl acyl carrier protein + phosphate → acyl carrier protein + octadecanoyl_phosphate | cytoplasm | - | CQW49_RS03735 | -
acylphosphatase  n 18 0 | H2O + octadecanoyl_phosphate → H + octadecanoate + phosphate | cytoplasm | - | CQW49_RS04630 | -
fatty acyl CoA synthetase  n 18 0 | ATP + CoA + octadecanoate → AMP + diphosphate + octadecanoyl_CoA | cytoplasm | 6.2.1.3 | CQW49_RS01840 | -
acyl CoA thioesterase II  n 18 0 | H2O + octadecanoyl_CoA → CoA + H + octadecanoate | cytoplasm | 3.1.2.2 | CQW49_RS00725 or CQW49_RS04880 or CQW49_01990 | -
acyl CoA dehydrogenase  n 18 0 | FAD + octadecanoyl_CoA ⇌ FADH2 + trans octadec 2 enoyl CoA | cytoplasm | - | CQW49_RS15525 or CQW49_RS03075 or CQW49_RS11885 | -
enoyl CoA isomerase  n 18 0 | trans octadec 2 enoyl CoA ⇌ cis octadec 3 enoyl CoA | cytoplasm | - | CQW49_RS15530 and CQW49_RS15535 | -
enoyl CoA hydratase  n 18 0 | H2O + trans octadec 2 enoyl CoA ⇌ 3S 3 hydroxyoctadecanoyl CoA | cytoplasm | 4.2.1.134, 4.2.1.17 | CQW49_RS15530 and CQW49_RS15535 | -
3 hydroxyacyl CoA dehydrogenase  n 18 0 | 3S 3 hydroxyoctadecanoyl CoA + NAD ⇌ 3 oxooctadecanoyl CoA + H + NADH | cytoplasm | 1.1.1.35 | CQW49_RS15530 and CQW49_RS15535 | -
3 hydroxyacyl CoA epimerase  n 18 0 | 3S 3 hydroxyoctadecanoyl CoA ⇌ 3R 3 hydroxyoctadecanoyl CoA | cytoplasm | - | CQW49_RS15530 and CQW49_RS15535 | -
acyl CoA thioesterase II  n h18 0 | 3R 3 hydroxyoctadecanoyl CoA + H2O → 3R 3 hydroxyoctadecanoate + CoA + H | cytoplasm | - | CQW49_RS00725 or CQW49_RS04880 or CQW49_01990 | -
3 oxoacyl  acyl carrier protein  synthase  n 6 0 | butyryl acyl carrier protein + H + malonyl acyl carrier protein → 3 oxohexanoyl acyl carrier protein + acyl carrier protein + CO2 | cytoplasm | 2.3.1.86 | CQW49_RS03740 or CQW49_RS17745 or CQW49_RS09335 | -
3 oxoacyl  acyl carrier protein  reductase  n 6 0 | 3 oxohexanoyl acyl carrier protein + H + NADPH ⇌ 3R 3 hydroxyhexanoyl acyl carrier protein + NADP | cytoplasm | 1.1.1.100, 2.3.1.-, 2.3.1.85 | CQW49_RS16175 or CQW49_RS17735 | -
3 hydroxyacyl  acyl carrier protein  dehydratase  n 6 0 | 3R 3 hydroxyhexanoyl acyl carrier protein ⇌ H2O + trans hex 2 enoyl acyl carrier protein | cytoplasm | 2.3.1.-, 2.3.1.85, 2.3.1.86 | CQW49_RS00475 | -
enoyl  acyl carrier protein  reductase  n 6 0 | H + NADPH + trans hex 2 enoyl acyl carrier protein → hexanoyl acyl carrier protein + NADP | cytoplasm | 2.3.1.86 | CQW49_RS09340 or CQW49_RS16880 | -
3 oxoacyl  acyl carrier protein  synthase  n 8 0 | H + hexanoyl acyl carrier protein + malonyl acyl carrier protein → 3 oxooctanoyl acyl carrier protein + acyl carrier protein + CO2 | cytoplasm | 2.3.1.86 | CQW49_RS03740 or CQW49_RS17745 or CQW49_RS09335 | -
3 oxoacyl  acyl carrier protein  reductase  n 8 0 | 3 oxooctanoyl acyl carrier protein + H + NADPH ⇌ 3R 3 hydroxyoctanoyl acyl carrier protein + NADP | cytoplasm | 1.1.1.100, 2.3.1.-, 2.3.1.85 | CQW49_RS16175 or CQW49_RS17735 | -
3 hydroxyacyl  acyl carrier protein  dehydratase  n 8 0 | 3R 3 hydroxyoctanoyl acyl carrier protein ⇌ H2O + trans oct 2 enoyl acyl carrier protein | cytoplasm | 2.3.1.-, 2.3.1.85, 2.3.1.86 | CQW49_RS00475 | -
enoyl  acyl carrier protein  reductase  n 8 0 | H + NADPH + trans oct 2 enoyl acyl carrier protein → NADP + octanoyl acyl carrier protein | cytoplasm | 2.3.1.86 | CQW49_RS09340 or CQW49_RS16880 | -
Lipoyl(octanoyl) transferase | H + octanoyl acyl carrier protein → acyl carrier protein + Octanoate (protein bound) | cytoplasm | - | MCA0109 | -
UDP 2 3 diacylglucosamine hydrolase | H2O + UDP 2 3 bis 3 hydroxymyristoyl glucosamine → 2 H + 2 3 bis 3 hydroxymyristoyl b D glucosaminyl 1 phosphate + UMP | cytoplasm | 3.6.1.54 | - | -
lipid A disaccharide synthase | 2 3 bis 3 hydroxymyristoyl b D glucosaminyl 1 phosphate + UDP 2 3 bis 3 hydroxymyristoyl glucosamine → H + lipid A disaccharide + UDP | cytoplasm | 2.4.1.182 | CQW49_RS00485 | -
tetraacyldisaccharide 4  kinase | ATP + lipid A disaccharide → ADP + H + lipid_IVA | cytoplasm | 2.7.1.130 | CQW49_RS17665 | -
3 oxoacyl  acyl carrier protein  reductase  n 4 0 | acetoacetyl acyl carrier protein + H + NADPH ⇌ 3R 3 hydroxybutanoyl acyl carrier protein + NADP | cytoplasm | 1.1.1.100 | CQW49_RS16175 or CQW49_RS17735 | -
3 hydroxyacyl  acyl carrier protein  dehydratase  n 4 0 | 3R 3 hydroxybutanoyl acyl carrier protein ⇌ crotonyl acyl carrier protein + H2O | cytoplasm | - | CQW49_RS00475 | -
enoyl  acyl carrier protein  reductase  n 4 0 | crotonyl acyl carrier protein + H + NADPH → butyryl acyl carrier protein + NADP | cytoplasm | 2.3.1.86 | CQW49_RS09340 or CQW49_RS16880 | -
UDP 3 O acyl N acetylglucosamine deacetylase | H2O + UDP 3 O 3 hydroxymyristoyl N acetylglucosamine → acetate + UDP 3 O 3 hydroxymyristoyl glucosamine | cytoplasm | 3.5.1.108 | CQW49_RS11305 | -
phosphoadenosine phosphosulfate reductase | phosphoadenosine 5 phosphosulfate + reduced_thioredoxin ⇌ adenosine 3 5 bisphosphate + HSO3 + oxidized_thioredoxin | cytoplasm | - | CQW49_RS00345 | -
adenosine 3  2   5  bisphosphate nucleotidase | H2O + adenosine 3 5 bisphosphate → AMP + phosphate | cytoplasm | 3.1.3.7, 3.1.3.97 | CQW49_RS04635 | -
sulfite reductase  NADPH | 5 H + 3 NADPH + HSO3 ⇌ 3 H2O + H2S + 3 NADP | cytoplasm | 1.8.1.2 | MCA2059 | -
o-succinylhomoserine sulfhydrylase | H2S + O succinyl L homoserine → H + L-homocysteine + succinate | cytoplasm | 2.5.1.-, 2.5.1.48 | MCA2488 | -
N succinyl L diaminopimelate desuccinylase | H2O + N succinyl L L 2 6 diaminopimelate ⇌ LL 2 6 diaminoheptanedioate + succinate | cytoplasm | 3.5.1.18 | CQW49_RS09500 | -
diaminopimelate epimerase | LL 2 6 diaminoheptanedioate ⇌ meso_diaminoheptanedioate | cytoplasm | 5.1.1.7 | CQW49_RS00230 | -
diaminopimelate decarboxylase | meso_diaminoheptanedioate + H → CO2 + L_lysine | cytoplasm | 4.1.1.20 | CQW49_RS10745 | -
lysyl tRNA synthetase | ATP + L_lysine + tRNA Lys → AMP + L lysyl tRNA Lys + diphosphate | cytoplasm | 6.1.1.6 | META1_3184 | -
sulfite oxidase | H2O + O2 + HSO3 → H2O2 + SO42 | cytoplasm | - | CQW49_RS11680 | -
sulfate adenylyltransferase | ATP + H + SO42 → adenosine 5 phosphosulfate + diphosphate | cytoplasm | 2.7.7.4 | CQW49_RS00355 and CQW49_RS00350 | -
adenylylsulfate kinase | adenosine 5 phosphosulfate + ATP → ADP + H + phosphoadenosine 5 phosphosulfate | cytoplasm | 2.7.1.25 | - | -
thioredoxin reductase | NADPH + oxidized_thioredoxin ⇌ H + NADP + reduced_thioredoxin | cytoplasm | 1.6.4.5, 1.8.1.9 | CQW49_RS10605 | -
GDP reductase | GDP + 2 H + reduced_thioredoxin → dGDP + H2O + oxidized_thioredoxin | cytoplasm | 1.17.4.1 | CQW49_RS05145 and META2_0021 | -
dGDP kinase | ATP + dGDP → ADP + dGTP | cytoplasm | 2.7.4.6 | META1_1990 | -
deoxynucleoside triphosphate pyrophosphohydrolase  dGTP | dGTP + H2O → dGMP + H + diphosphate | cytoplasm | 3.6.1.-, 3.6.1.19, 3.6.1.9 | CQW49_RS11150 | -
deoxyguanylate kinase | ATP + dGMP ⇌ ADP + dGDP | cytoplasm | 2.7.4.12, 2.7.4.13, 2.7.4.8 | CQW49_RS17760 | -
Nucleoside triphosphate tripolyhydrolase | dGTP + H2O → Deoxyguanosine + triphosphate | cytoplasm | 3.1.5.1 | b0160 | -
ADP reductase | ADP + 2 H + reduced_thioredoxin → dADP + H2O + oxidized_thioredoxin | cytoplasm | 1.17.4.1 | CQW49_RS05145 and META2_0021 | -
dADP kinase | ATP + dADP → ADP + dATP | cytoplasm | 2.7.4.6 | META1_1990 | -
deoxynucleoside triphosphate pyrophosphohydrolase  dATP | dATP + H2O → dAMP + H + diphosphate | cytoplasm | 3.6.1.19, 3.6.1.9 | CQW49_RS11150 | -
adenylate kinase 2 | ATP + dAMP ⇌ ADP + dADP | cytoplasm | 2.7.4.11, 2.7.4.13, 2.7.4.3 | CQW49_RS10415 | -
L-methionine-R-sulfoxide reductase | L-methionine-R-sulfoxide + reduced_thioredoxin → H2O + L-methionine zwitterion + oxidized_thioredoxin | cytoplasm | 1.8.4.14 | WP_003608607_1 and WP_003613277_1 | -
acylphosphatase  n 18 1 | H2O + octadec 9 enoyl phosphate → H + 9_octadecenoate + phosphate | cytoplasm | - | CQW49_RS04630 | -
fatty acyl CoA synthetase  n 18 1 | ATP + CoA + 9_octadecenoate → AMP + octadec 9 enoyl CoA + diphosphate | cytoplasm | - | CQW49_RS01840 | -
acyl CoA dehydrogenase  n 18 1 | FAD + octadec 9 enoyl CoA ⇌ FADH2 + trans 3 cis 11 octadecenoyl CoA | cytoplasm | - | CQW49_RS15525 or CQW49_RS03075 or CQW49_RS11885 | -
enoyl CoA hydratase  n 18 1 | H2O + trans 3 cis 11 octadecenoyl CoA ⇌ 3S 3 hydroxy cis octadec 11 enoyl CoA | cytoplasm | - | CQW49_RS15530 and CQW49_RS15535 | -
3 hydroxyacyl CoA epimerase  n 18 1 | 3S 3 hydroxy cis octadec 11 enoyl CoA ⇌ 3R 3 hydroxy cis octadec 11 enoyl CoA | cytoplasm | - | CQW49_RS15530 and CQW49_RS15535 | -
3 hydroxyacyl CoA dehydrogenase  n 18 1 | 3S 3 hydroxy cis octadec 11 enoyl CoA + NAD ⇌ 3 oxo cis octadec 11 enoyl CoA + H + NADH | cytoplasm | - | CQW49_RS15530 and CQW49_RS15535 | -
acylphosphatase  n 16 0 | H2O + hexadecanoyl_phosphate → H + hexadecanoate + phosphate | cytoplasm | - | CQW49_RS04630 | -
fatty acyl CoA synthetase  n 16 0 | ATP + CoA + hexadecanoate → AMP + hexadecanoyl_CoA + diphosphate | cytoplasm | 6.2.1.3 | CQW49_RS01840 | -
acyl CoA thioesterase II  n 16 0 | H2O + hexadecanoyl_CoA → CoA + H + hexadecanoate | cytoplasm | 3.1.2.2, 3.1.2.22 | CQW49_RS00725 or CQW49_RS04880 or CQW49_01990 | -
acyl CoA dehydrogenase  n 16 0 | FAD + hexadecanoyl_CoA ⇌ FADH2 + trans hexadec 2 enoyl CoA | cytoplasm | 1.3.3.6, 1.3.8.7, 1.3.8.8 | CQW49_RS15525 or CQW49_RS03075 or CQW49_RS11885 | -
enoyl CoA isomerase  n 16 0 | trans hexadec 2 enoyl CoA ⇌ cis hexadec 3 enoyl CoA | cytoplasm | - | CQW49_RS15530 and CQW49_RS15535 | -
enoyl CoA hydratase  n 16 0 | H2O + trans hexadec 2 enoyl CoA ⇌ 3S 3 hydroxyhexadecanoyl CoA | cytoplasm | 4.2.1.17, 4.2.1.74 | CQW49_RS15530 and CQW49_RS15535 | -
3 hydroxyacyl CoA dehydrogenase  n 16 0 | 3S 3 hydroxyhexadecanoyl CoA + NAD ⇌ 3 oxohexadecanoyl CoA + H + NADH | cytoplasm | 1.1.1.211, 1.1.1.35 | CQW49_RS15530 and CQW49_RS15535 | -
3 hydroxyacyl CoA epimerase  n 16 0 | 3S 3 hydroxyhexadecanoyl CoA ⇌ 3R 3 hydroxyhexadecanoyl CoA | cytoplasm | - | CQW49_RS15530 and CQW49_RS15535 | -
acyl CoA thioesterase II  n h16 0 | 3R 3 hydroxyhexadecanoyl CoA + H2O → 3R 3 hydroxyhexadecanoate + CoA + H | cytoplasm | - | CQW49_RS00725 or CQW49_RS04880 or CQW49_01990 | -
hydrogenobyrinate a c diamide synthase | 2 ATP + 2 L_glutamine + 2 H2O + hydrogenobyrinate → 2 ADP + 2 L_glutamate + 3 H + hydrogenobyrinate a c diamide + 2 phosphate | cytoplasm | - | CQW49_RS09645 | -
cobaltochelatase | ATP + Co2 + H2O + hydrogenobyrinate a c diamide → ADP + cob II yrinate a c diamide + 2 H + phosphate | cytoplasm | 6.6.1.2 | CQW49_RS09055 and CQW49_RS10235 | -
cob II yrinate a c diamide reductase | cob II yrinate a c diamide + FMNH2 → cob I yrinate a c diamide + FMN + 2 H | cytoplasm | - | CQW49_RS01805 | -
cob I yrinic acid a c diamide adenosyltransferase | ATP + cob I yrinate a c diamide + H → adenosyl cobyrinate a c diamide + triphosphate | cytoplasm | 2.5.1.17 | CQW49_RS17910 | -
adenosyl cobyric acid synthase | adenosyl cobyrinate a c diamide + 4 ATP + 4 L_glutamine + 4 H2O → adenosyl_cobyrate + 4 ADP + 4 L_glutamate + 4 H + 4 phosphate | cytoplasm | 6.3.5.10 | CQW49_RS02450 | -
adenosylcobinamide phosphate synthase | adenosyl_cobyrate + R 1 amino 2 propanol O 2 phosphate + ATP → adenosyl cobinamide phosphate + ADP + H + phosphate | cytoplasm | 6.3.1.10 | CQW49_RS02455 | -
cobinamide kinase | adenosylcobinamide + ATP ⇌ adenosyl cobinamide phosphate + ADP + H | cytoplasm | 2.7.1.156 | CQW49_RS02465 | -
cobinamide phosphate guanylyltransferase | adenosyl cobinamide phosphate + GTP + H ⇌ adenosylcobinamide_GDP + diphosphate | cytoplasm | 2.7.7.62 | CQW49_RS02465 | -
asparagine synthase | L_aspartate + ATP + L_glutamine + H2O → AMP + L_asparagine + L_glutamate + H + diphosphate | cytoplasm | 6.3.5.4 | CQW49_RS19960 | -
aspartyl tRNA amidotransferase | L aspartyl tRNA Asn + ATP + L_glutamine + H2O → ADP + L asparaginyl tRNA Asn + L_glutamate + phosphate | cytoplasm | - | (CQW49_RS01110 and CQW49_RS01100 and CQW49_RS01095) or (CQW49_RS00575 and CQW49_RS11995 and CQW49_RS01095) | -
CTP synthetase | ATP + L_glutamine + H2O + UTP → ADP + CTP + L_glutamate + 2 H + phosphate | cytoplasm | 6.3.4.2 | CQW49_RS19000 | -
nucleoside triphosphate pyrophosphohydrolase  CTP | CTP + H2O → CMP + H + diphosphate | cytoplasm | 3.6.1.65, 3.6.1.8, 3.6.1.9 | CQW49_RS01620 or CQW49_RS11150 | -
cobyrinic acid a c diamide synthase | 2 ATP + cobyrinate + 2 L_glutamine + 2 H2O → 2 ADP + cob II yrinate a c diamide + 2 L_glutamate + 2 H + 2 phosphate | cytoplasm | - | CQW49_RS09645 | -
isoleucine tRNA synthetase | ATP + L_isoleucine + tRNA Ile → AMP + L isoleucyl tRNA Ile + diphosphate | cytoplasm | 6.1.1.5 | CQW49_RS20490 | -
leucine tRNA synthetase | ATP + L_leucine + tRNA Leu → AMP + L leucyl tRNA Leu + diphosphate | cytoplasm | 6.1.1.4 | CQW49_RS10965 | -
tyrosine tRNA synthetase | ATP + tRNA Tyr + L_tyrosine → AMP + diphosphate + L tyrosyl tRNA Tyr | cytoplasm | 6.1.1.1 | CQW49_RS02260 | -
valine tRNA synthetase | ATP + L_valine → AMP + diphosphate + L valyl tRNA Val | cytoplasm | 6.1.1.9 | CQW49_RS08640 | -
proline tRNA ligase | ATP + L_proline + tRNA Pro → AMP + diphosphate + L prolyl tRNA Pro | cytoplasm | 6.1.1.15 | CQW49_RS16685 | -
histidinol phosphatase | H2O + L histidinol phosphate → L_histidinol + phosphate | cytoplasm | 3.1.3.15 | META1_4121 | -
histidinol dehydrogenase | L_histidinol + NAD → H + histidinal + NADH | cytoplasm | 1.1.1.23 | CQW49_RS00600 | -
histidinal dehydrogenase | H2O + histidinal + NAD → 2 H + L_histidine + NADH | cytoplasm | - | CQW49_RS00600 | -
histidyl tRNA synthetase | ATP + L_histidine + tRNA His → AMP + L histidyl tRNA His + diphosphate | cytoplasm | 6.1.1.21 | CQW49_RS13080 or CQW49_RS02685 | -
phosphoribosylglycinamide synthetase | ATP + glycine + 5 phospho beta D ribosylamine → ADP + 5 phospho ribosyl glycineamide + H + phosphate | cytoplasm | 6.3.4.13 | CQW49_RS04985 | -
D lactate dehydrogenase  cytochrome | 2 oxidized cytochrome c + D_lactate → 2 reduced cytochrome c + 2 H + pyruvate | cytoplasm | - | CQW49_17075 or CQW49_RS10085 | -
Nitric oxide reductase (cytochrome c) | 2 reduced cytochrome c + 2 H + 2 NO → 2 oxidized cytochrome c + H2O + Nitrous oxide | cytoplasm | - | CQW49_22935 | -
glycine tRNA synthetase | ATP + glycine + tRNA Gly → AMP + glycyl tRNA Gly + diphosphate | cytoplasm | 6.1.1.14 | CQW49_RS10595 and CQW49_RS21020 | -
glycine oxidase 5 | glycine + O2 → H2O2 + iminoglycine | cytoplasm | - | CQW49_RS14305 | -
glycine oxidase 1 | glycine + H2O + O2 → glyoxylate + H2O2 + NH3 | cytoplasm | 1.4.3.19, 1.4.3.3 | CQW49_RS14305 | -
hydroxypyruvate reductase | H + hydroxypyruvate + NADH ⇌ D_glycerate + NAD | cytoplasm | - | CQW49_RS10875 or CQW49_06750 or CQW49_RS12240 | -
2 hydroxy 3 oxopropionate reductase  NAD | D_glycerate + NAD ⇌ tartronate_semialdehyde + H + NADH | cytoplasm | 1.1.1, 1.1.1.60 | CQW49_RS20450 | -
glycerate kinase | ATP + D_glycerate → 2 phospho D glycerate + ADP + H | cytoplasm | 2.7.1.165, 2.7.1.31 | CQW49_12245 | -
phosphoglyceromutase | 2 phospho D glycerate ⇌ 3 phospho D glycerate | cytoplasm | 5.4.2.1, 5.4.2.11, 5.4.2.12 | CQW49_16905 | -
D 3 phosphoglycerate dehydrogenase | 3 phospho D glycerate + NAD ⇌ 3 phospho hydroxypyruvate + H + NADH | cytoplasm | - | CQW49_RS10875 | -
phosphate acetyltransferase 2 | phosphate + propionyl_CoA ⇌ CoA + propionylphosphate | cytoplasm | 2.3.1.222, 2.3.1.8 | CQW49_RS15805 | -
crotonyl CoA reductase carboxylase | crotonyl_CoA + CO2 + NADPH ⇌ 2S ethylmalonyl CoA + NADP | cytoplasm | - | CQW49_RS03800 | -
acyl CoA dehydrogenase  n 4 0 | butyryl_CoA + FAD ⇌ crotonyl_CoA + FADH2 | cytoplasm | 1.3.3.6, 1.3.8.1, 1.3.8.7 | CQW49_RS15525 or CQW49_RS03075 or CQW49_RS11885 | -
enoyl CoA isomerase  n 4 0 | crotonyl_CoA ⇌ vinylacetyl_CoA | cytoplasm | - | CQW49_RS15530 and CQW49_RS15535 | -
3 hydroxybutyryl CoA dehydratase | S 3 hydroxybutanoyl CoA ⇌ crotonyl_CoA + H2O | cytoplasm | 4.2.1.150, 4.2.1.17, 4.2.1.55 | (CQW49_RS15530 and CQW49_RS15535) or CQW49_RS11750 | -
3 hydroxyacyl CoA epimerase  n 4 0 | S 3 hydroxybutanoyl CoA ⇌ R 3 hydroxybutanoyl CoA | cytoplasm | - | CQW49_RS15530 and CQW49_RS15535 | -